RREB1
Organism: Homo sapiens
Identifier: Q92766
Protein name: Ras-responsive element-binding protein 1

Regulation collected from pathway and interaction resources:
- ATM (Serine-protein kinase ATM) acts on RREB1 [SPIKE; PMID 17525332]
- AR (Androgen receptor) regulates transcription of RREB1 [HTRIdb; PMID 20610535]
- hsa-let-7a targets the mRNA of RREB1 [miRTarBase; PMID 37596700]

Intercellular roles and location: intracellular